NSMCE3 mutation
KEGG variant 56160v1, Homo sapiens
Type: Loss of function
Gene: NSMCE3  NSE3 component of SMC5/6 complex

Variations
* mutations; OmimVar: 608243

Networks
* Double-strand break repair (nt06506)

Diseases
* Immunodeficiency associated with DNA repair defects (H00094)

References
* van der Crabben SN et al. Destabilized SMC5/6 complex leads to chromosome breakage syndrome with severe lung disease. J Clin Invest 126:2881-92 (2016) doi:10.1172/JCI82890
